One subsystem of plata_orig_xml (BioModels MODEL2408040005), a genome-scale metabolic model of an unnamed organism: 9 reactions and 6 genes.

reaction | equation | compartment | EC | gene rule | PMID
chorismate lyase | chorismate → 4_Hydroxybenzoate + Pyruvate | cytoplasm | 4.1.3.40 | - | -
HBZOPT_mt | 4_Hydroxybenzoate + all trans Octaprenyl diphosphate → 3 Octaprenyl 4 hydroxybenzoate + 2 Diphosphate | mitochondria | 2.5.1.39 | PFF0370w | -
OPHBDC_mt | 3 Octaprenyl 4 hydroxybenzoate + H → 2_Octaprenylphenol + CO2 | mitochondria | 4.1.1.- | - | -
OPHHX_mt | 2_Octaprenylphenol + Nicotinamide adenine dinucleotide phosphate reduced + 0.5 O2 → 2 Octaprenyl 6 hydroxyphenol + H2O + Nicotinamide adenine dinucleotide phosphate | mitochondria | 1.14.13.8 | PF08_0068 | -
OHPHM_mt | 2 Octaprenyl 6 hydroxyphenol + S Adenosyl L methionine → 2 Octaprenyl 6 methoxyphenol + S Adenosyl L homocysteine + H | mitochondria | 2.1.1.64 | (MAL7P1_130) or (PFI0815c) | -
OMPHHX mt | 2 Octaprenyl 6 methoxyphenol + 0.5 O2 → 2 Octaprenyl 6 methoxy 1 4 benzoquinol | mitochondria | - | PF08_0068 | -
OMBZLM_mt | 2 Octaprenyl 6 methoxy 1 4 benzoquinol + S Adenosyl L methionine → 2 Octaprenyl 3 methyl 6 methoxy 1 4 benzoquinol + S Adenosyl L homocysteine + H | mitochondria | 2.1.1.201 | (PFB0220w) or (PFD0350w) | -
OMMBLHX_mt | 2 Octaprenyl 3 methyl 6 methoxy 1 4 benzoquinol + 0.5 O2 → 2 Octaprenyl 3 methyl 5 hydroxy 6 methoxy 1 4 benzoquinol | mitochondria | 1.14.13.8 | PF08_0068 | -
DMQMT_mt | 2 Octaprenyl 3 methyl 5 hydroxy 6 methoxy 1 4 benzoquinol + S Adenosyl L methionine → S Adenosyl L homocysteine + H + Ubiquinol_8 | mitochondria | 2.1.1.64 | (MAL7P1_130) or (PFI0815c) | -

Subsystem: Cofactors UbiquinoneMetabolism